Nox1 (MGI:MGI:2450016)
GO-CAM causal activity model. Organism: Mus musculus.

Annotated activities:
- Nox1 acts causally upstream of or within oxygen metabolic process (occurs in aorta) [PMID 16386251]
- Nox1 acts causally upstream of or within cellular response to hyperoxia (occurs in lung; occurs in lung endothelial cell) [PMID 19661248]
- Nox1 acts causally upstream of or within cellular response to hyperoxia (occurs in pulmonary alveolar epithelial cell; occurs in lung) [PMID 19661248]
- Nox1 acts causally upstream of or within positive regulation of MAPK cascade; causally upstream of, positive effect (+) positive regulation of MAPK cascade [PMID 19661248]
- Nox1 acts causally upstream of or within superoxide anion generation (occurs in fibroblast) [PMID 18397177]
- Nox1 acts causally upstream of or within extracellular matrix organization (occurs in aorta) [PMID 16386251]
- Nox1 acts causally upstream of, positive effect (+) positive regulation of MAPK cascade [PMID 19661248]
- Nox1 acts causally upstream of or within regulation of systemic arterial blood pressure by renin-angiotensin [PMID 16386251]
- Nox1 acts causally upstream of or within positive regulation of oxidative stress-induced intrinsic apoptotic signaling pathway [PMID 19661248]
- Nox1 acts causally upstream of, positive effect (+) positive regulation of JNK cascade [PMID 19661248]
- Nox1 acts causally upstream of or within superoxide anion generation [PMID 12473664]
- Nox1 has superoxide-generating NAD(P)H oxidase activity; occurs in fibroblast [PMID 18397177]
- Nox1 has superoxide-generating NAD(P)H oxidase activity [PMID 12473664]
Other statements:
- Nox1 (located in cytoplasm) [PMID 19471020]
- Nox1 (located in endosome (part of fibroblast)) [PMID 18397177]